Pathway figure: Models for the function of Ser307 phosphorylation
Paper: Insulin/IGF-1 and TNF-α stimulate phosphorylation of IRS-1 at inhibitory Ser307 via distinct pathways. Liangyou Rui, et al. J Clin Invest. 2001 Jan 15;107(2):181-189. PMC199174, F9
Candidate Homo sapiens genes, from OCR of the figure and alias matching: IGF1, IL1B, GRB2

Caption: Models for the function of Ser307 phosphorylation. Upon insulin stimulation, IRS-1 is tyrosyl-phosphorylated by the IR, resulting in the activation of PI 3-kinase that mediates Ser307 phosphorylation. Ser307 phosphorylation subsequently inhibits the ability of IRS-1 to be further tyrosyl phosphorylated by the IR and to propagate insulin signaling. An increase in Ser307 phosphorylation, such as that possibly trigged by TNF-α in chronic obesity, also induces insulin resistance. As β cells compensate for insulin insensitivity with compensatory hyperinsulinemia, chronic insulin stimulation induces more Ser307 phosphorylation through the PI 3-kinase pathway, thus further increasing the pool of inactive, Ser307 phosphorylated IRS-1. This vicious cycle might continue until hyperinsulinemia fails to compensate for insulin resistance.
